Regulator: MTPN (myotrophin)
Species: Homo sapiens
Database: CollecTRI2
Regulator class: candidate transcription cofactor
Content: signed links from curated resources and from text mining of abstracts (ExTRI2); counts in brackets are statements of an increase or a decrease

Activated targets (24):
- ACLY (ATP citrate lyase): ExTRI2; PMID 2873035
- AKT1 (AKT serine/threonine kinase 1): ExTRI2 (2 up, 0 down); PMID 19166928
- ALB (albumin): ExTRI2; PMID 8461021
- CAT (catalase): ExTRI2; PMID 22570176
- CCND1 (cyclin D1): ExTRI2 (2 up, 0 down); PMID 10900465, 8800097
- DLG4 (discs large MAGUK scaffold protein 4): ExTRI2; PMID 23103964
- DUSP1 (dual specificity phosphatase 1): ExTRI2 (2 up, 0 down); PMID 9148952, 8804359
- EPHB1 (EPH receptor B1): ExTRI2; PMID 8645194
- FOS (Fos proto-oncogene, AP-1 transcription factor subunit): ExTRI2 (3 up, 0 down); PMID 9633917, 8428777, 12632255
- GJA1 (gap junction protein alpha 1): ExTRI2; PMID 8428777
- HRAS (HRas proto-oncogene, GTPase): ExTRI2 (2 up, 0 down); PMID 8063737, 1764245
- IGF1 (insulin like growth factor 1): ExTRI2 (2 up, 0 down); PMID 15255077, 9814819
- IGF1R (insulin like growth factor 1 receptor): ExTRI2; PMID 8625914
- MAPK1 (mitogen-activated protein kinase 1): ExTRI2; PMID 8816460
- MYC (MYC proto-oncogene, bHLH transcription factor): ExTRI2 (3 up, 0 down); PMID 12486112, 8428777, 12632255
- MYH7 (myosin heavy chain 7): ExTRI2; PMID 15532712
- NPPA (natriuretic peptide A): ExTRI2 (3 up, 0 down); PMID 8428777, 12486112, 15532712
- PIK3CG (phosphatidylinositol-4,5-bisphosphate 3-kinase catalytic subunit gamma): ExTRI2; PMID 11033117
- PRL (prolactin): ExTRI2; PMID 3930485
- RAF1 (Raf-1 proto-oncogene, serine/threonine kinase): ExTRI2; PMID 11884620
- RPS6KB1 (ribosomal protein S6 kinase B1): ExTRI2 (2 up, 0 down); PMID 11574531, 25323047
- TGFB1 (transforming growth factor beta 1): ExTRI2; PMID 15255077
- TP53 (tumor protein p53): ExTRI2; PMID 20202977
- VEGFA (vascular endothelial growth factor A): ExTRI2; PMID 34140871

Repressed targets (1):
- LSAMP (limbic system associated membrane protein): ExTRI2; PMID 7743927

Targets with no sign in the literature, given a positive sign by the database's default rules (3):
- PTHLH (parathyroid hormone like hormone): ExTRI2; PMID 8319205
- IGFBP6 (insulin like growth factor binding protein 6): ExTRI2; PMID 9215530
- ODC1 (ornithine decarboxylase 1): ExTRI2; PMID 2890648
